Left side:
- testosterone: CHEBI:17347; formula C19H28O2, charge 0; SMILES C[C@]12CC[C@H]3[C@@H](CCC4=CC(=O)CC[C@@]43C)[C@@H]1CC[C@@H]2O
- reduced [NADPH--hemoprotein reductase]: GENERIC:11964; reactive part FMNH2 (CHEBI:57618)
- O2 [dioxygen]: CHEBI:15379; formula O2, charge 0; SMILES O=O
Right side:
- 1beta-hydroxytestosterone [1β-hydroxytestosterone]: CHEBI:137076; formula C19H28O3, charge 0; SMILES C[C@]12CC[C@H]3[C@@H](CCC4=CC(=O)C[C@@H](O)[C@@]43C)[C@@H]1CC[C@@H]2O
- oxidized [NADPH--hemoprotein reductase]: GENERIC:11965; reactive part FMN (CHEBI:58210)
- H2O [water]: CHEBI:15377; formula H2O, charge 0; SMILES O
- H(+) [hydron]: CHEBI:15378; formula H, charge 1; SMILES [H+]
Reaction SMILES (left to right): [H][C@@]12CCC3=CC(=O)CC[C@]3(C)[C@@]1([H])CC[C@]1(C)[C@@H](O)CC[C@@]21[H].CC1=C(C)C=C2C(=C1)NC1=C(NC(=O)NC1=O)N2C[C@H](O)[C@H](O)[C@H](O)COP(=O)([O-])[O-].O=O>>[H][C@@]12CCC3=CC(=O)C[C@@H](O)[C@]3(C)[C@@]1([H])CC[C@]1(C)[C@@H](O)CC[C@@]21[H].CC1=C(C)C=C2C(=C1)/N=C1/C(=O)[N-]C(=O)N=C1N2C[C@H](O)[C@H](O)[C@H](O)COP(=O)([O-])[O-].[H]O[H].[H+]
Status: approved, chemically balanced.

Enzymes curated in Swiss-Prot (1 proteins, 1 organisms):
- Homo sapiens (Human): CYP3A4, Cytochrome P450 3A4 (P08684; physiological direction left-to-right; experimental; PMID:15373842)

Literature: PMID:15373842

These participants make up RHEA:53260: testosterone + reduced [NADPH--hemoprotein reductase] + O2 = 1beta-hydroxytestosterone + oxidized [NADPH--hemoprotein reductase] + H2O + H(+)
